Polysyndactyly
Organism: Homo sapiens
Source: DisGeNet, disease

Members (6):
1. FZD4, GLI3, HOXD13, JAG2, LRP4, NEDD4L